PCDHA7
Organism: Homo sapiens
Protein name: Protocadherin alpha-7

Ligands in cell-cell communication lists:
PCDHA7 (Protocadherin alpha-7): listed by CellChatDB v2, ConnectomeDB2025; PCDH signalling; cell-cell contact; inferred from the human pair; PMID 35253643, 32694982